RANKL/RANK signaling pathway from stromal cells/OBs showing downward signaling molecules to the transcription factors in the nucleus that regulate OC differentiation
Reactive Oxygen Species in Osteoclast Differentiation and Possible Pharmaceutical Targets of ROS-Mediated Osteoclast Diseases. Taiwo Samuel Agidigbi, et al. Int J Mol Sci. 2019 Jul;20(14):3576. PMC6678498, F1

RANKL/RANK signaling pathway from stromal cells/OBs showing downward signaling molecules to the transcription factors in the nucleus that regulate OC differentiation. RANKL is an important cytokine in the OC signal pathway together with various intracellular signaling molecules—such as TRAF, MAPKs, NF-κB, and NFATc1—which are essential for regulating OC differentiation.

Automatic matches of the figure's words to Homo sapiens gene names (unchecked): LEP, TNFSF11, TNFRSF11A, TRAF6, FOS, FOSB, JUN, JUNB, JUND, NFKB1, NFATC1
